A biosynthetic gene cluster
Organism: Aspergillus flavus (NCBI taxon 5059)
Biosynthetic class: NRPS, Type I
Locus: CP044616.1, positions 2360779-2389936
Annotation: completeness unknown, quality questionable.

Genes, in cluster order
- agiA (F9C07_13168, QRD93053.1): putative nonribosomal peptide synthase. predicted role: biosynthetic; domain order Condensation_DCL - AMP-binding - PCP - Condensation_DCL - AMP-binding - PP-binding - Epimerization - Condensation_DCL - AMP-binding - PP-binding - Condensation_DCL - AMP-binding - PCP - Condensation_LCL - AMP-binding - nMT - PCP - Condensation_DCL - AMP-binding - PP-binding
- F9C07_13167 (QRD93054.1): hypothetical protein
- agiB (F9C07_13165, QRD93055.1): agiB. predicted role: biosynthetic, additional

References: PMID 31117395

This cluster makes aspergillicin A, aspergillicin F, aspergillicin G (MIBiG BGC0002160).

Compounds
- aspergillicin A: SMILES CC[C@H](C)[C@@H]1C(=O)N2CCC[C@H]2C(=O)N3CCC[C@H]3C(=O)N([C@H](C(=O)N[C@H](C(=O)O[C@@H]([C@@H](C(=O)N1)NC(=O)C)C)C(C)C)CC4=CC=C(C=C4)OC)C; database ids npatlas:NPA010186, pubchem:10930650, chemspider:10208772
- aspergillicin F: SMILES CC[C@@H](C)[C@@H]1C(=O)N2CCC[C@H]2C(=O)N3CCCC3C(=O)N([C@H](C(=O)N[C@H](C(=O)O[C@@H]([C@@H](C(=O)N1)NC(=O)C)C)[C@@H](C)CC)CC4=CC=C(C=C4)OC)C; database ids pubchem:132558545, chembl:CHEMBL3594140
- aspergillicin G: SMILES CC[C@@H]([C@@H]1C(N2CCC[C@H]2C(N3CCC[C@H]3C(N(C)[C@@H](CC4=CC=CC=C4)C(N[C@@H]([C@H](CC)C)C(O[C@H](C)[C@H](NC(C)=O)C(N1)=O)=O)=O)=O)=O)=O)C